Left side:
- 4-phospho-L-aspartyl-[protein]: GENERIC:20827; reactive part 4-phospho-L-aspartate residue (CHEBI:145811)
- H2O [water]: CHEBI:15377; formula H2O, charge 0; SMILES O
Right side:
- L-aspartyl-[protein]: GENERIC:9867; reactive part L-aspartate residue (CHEBI:29961)
- phosphate [hydrogenphosphate]: CHEBI:43474; formula HO4P, charge -2; SMILES O=P([O-])([O-])O
- H(+) [hydron]: CHEBI:15378; formula H, charge 1; SMILES [H+]
Reaction SMILES (left to right): *N[C@@H](CC(=O)OP(=O)([O-])[O-])C(*)=O.[H]O[H]>>*N[C@@H](CC(=O)[O-])C(*)=O.O=P([O-])([O-])O.[H+]
Status: approved, chemically balanced.

Literature: PMID:8702578, PMID:1645713

These participants make up RHEA:87175: 4-phospho-L-aspartyl-[protein] + H2O = L-aspartyl-[protein] + phosphate + H(+)
Specific form of: an acyl phosphate + H2O = a carboxylate + phosphate + H(+) (RHEA:14965)
